EC 3.4.16.5: carboxypeptidase C (BRENDA) (part 4 of 5)
Reaction: release of a C-terminal amino acid with broad specificity

Cabras, T.; Inzitari, R.; Fanali, C.; Scarano, E.; Patamia, M.; Sanna, M.T.; Pisano, E.; Giardina, B.; Castagnola, M.; Messana, I. HPLC-MS characterization of cyclo-statherin Q-37, a specific cyclization product of human salivary statherin generated by transglutaminase 2 (2006), J. Sep. Sci., 29, 2600-2608.
Organisms: Saccharomyces cerevisiae
Substrates and products: benzyloxycarbonyl-Phe-Ala + H2O -> benzyloxycarbonyl-Phe + Ala; cyclo-statherin Q-37 + H2O -> ?
Names used: carboxypeptidase Y

Gabriely, G.; Kama, R.; Gerst, J.E. Involvement of specific COPI subunits in protein sorting from the late endosome to the vacuole in yeast (2007), Mol. Cell. Biol., 27, 526-540.
Organisms: Saccharomyces cerevisiae
Substrates and products: benzyloxycarbonyl-Glu-Phe + H2O -> benzyloxycarbonyl-Glu + Phe
Localisation: vacuole
Variants: carboxypeptidase Y is partially missorted to the cell surface in certain mutants of the COPIB subcomplex (COPIb, Sec27, Sec28, and possibly Sec33), which indicates an impairment in endosomal transport
Names used: carboxypeptidase Y; CPY

Rutledge, R.M.; Ghislain, M.; Mullins, J.M.; de Thozee, C.P.; Golin, J. Pdr5-mediated multidrug resistance requires the CPY-vacuolar sorting protein Vps3: are xenobiotic compounds routed from the vacuole to plasma membrane transporters for efflux? (2008), Mol. Genet. Genomics, 279, 573-583.
Organisms: Saccharomyces cerevisiae
Localisation: vacuole
Names used: carboxypeptidase Y; CPY

Foley, D.A.; Sharpe, H.J.; Otte, S. Membrane topology of the endoplasmic reticulum to Golgi transport factor Erv29p (2007), Mol. Membr. Biol., 24, 259-268.
Organisms: Saccharomyces cerevisiae
Names used: carboxypeptidase Y

Pompa, A.; Vitale, A. Retention of a bean phaseolin/maize gamma-zein fusion in the endoplasmic reticulum depends on disulfide bond formation (2006), Plant Cell, 18, 2608-2621.
Organisms: Phaseolus vulgaris
Substrates and products: benzyloxycarbonyl-Glu-Phe + H2O -> benzyloxycarbonyl-Glu + Phe
Inhibitors (-): 20 mM 2-mercaptoethanol strongly inhibits the traffic of phaseolin, causing mainly accumulation in the endoplasmic reticulum or cis-Golgi cisternae, the inhibitory effect is more marked on the vacuolar sorting machinery
Localisation: vacuole (vacuolar storage protein)
Source tissue: seed
Post-translational modification: fusion with the N-terminal half of the Zea mays prolamin gamma-zein forms endoplasmic reticulum-located protein bodies
Variants: T343F (the mutant accumulates in the microsomal fraction of protoplasts treated with 2-mercaptoethanol and is for the most part susceptible to digestion by endoglycosidase H)
Subunits: trimer (3 * 45000, SDS-PAGE)
Molecular weight: 45000 Da (3 * 45000, SDS-PAGE); 135000 Da (SDS-PAGE)
Cloning: expressed in Nicotiana tabacum as a fusion protein
Names used: Phaseolin

W-K Ng, D.; Hall, T.C. PvALF and FUS3 activate expression from the phaseolin promoter by different mechanisms (2008), Plant Mol. Biol., 66, 233-244.
Organisms: Phaseolus vulgaris
Activators (+): FUSCA, a B3 domain transcription factor that lacks the N-terminal activation and B1 domain 3 activates the phaseolin promoter in the presence of abscisic acid
Cloning: expressed in Arabidopsis thaliana
Names used: Phaseolin

Fraser, C.M.; Thompson, M.G.; Shirley, A.M.; Ralph, J.; Schoenherr, J.A.; Sinlapadech, T.; Hall, M.C.; Chapple, C. Related Arabidopsis serine carboxypeptidase-like sinapoylglucose acyltransferases display distinct but overlapping substrate specificities (2007), Plant Physiol., 144, 1986-1999.
Organisms: Arabidopsis thaliana
Names used: carboxypeptidase-Y; SCP; Ser carboxypeptidase; Ser carboxypeptidase-like protein (SCPL, SCPL proteins bear the trademark Ser-Asp-His catalytic triad along with other sequence features that are characteristic of known Ser carboxypeptidases)

Subramanian, S.; Woolford, C.A.; Drill, E.; Lu, M.; Jones, E.W. Pbn1p: an essential endoplasmic reticulum membrane protein required for protein processing in the endoplasmic reticulum of budding yeast (2006), Proc. Natl. Acad. Sci. USA, 103, 939-944.
Organisms: Saccharomyces cerevisiae
Localisation: vacuole
Names used: carboxypeptidase Y; CPY

Wilson, J.D.; Liu, Y.; Bentivoglio, C.M.; Barlowe, C. Sel1p/Ubx2p participates in a distinct Cdc48p-dependent endoplasmic reticulum-associated degradation pathway (2006), Traffic, 7, 1213-1223.
Organisms: Saccharomyces cerevisiae
Names used: CPY

Parr, C.L.; Keates, R.A.; Bryksa, B.C.; Ogawa, M.; Yada, R.Y. The structure and function of Saccharomyces cerevisiae proteinase A (2007), Yeast, 24, 467-480.
Organisms: Saccharomyces cerevisiae
Activators (+): proteinase A (active proteinase A is essential to the activity of carboxypeptidase Y)
Names used: carboxypeptidase Y; CPY

SantAnna, C.; Parussini, F.; Lourenco, D.; de Souza, W.; Cazzulo, J.J.; Cunha-e-Silva, N.L. All Trypanosoma cruzi developmental forms present lysosome-related organelles (2008), Histochem. Cell Biol., 130, 1187-1198.
Organisms: Trypanosoma cruzi, Trypanosoma cruzi Y
Protein: CBP (Q6Y3Z8) [Trypanosoma cruzi, Trypanosoma cruzi Y]
Localisation: flagellar pocket (membrane bound compartments between nucleus and kinetoplast) [Trypanosoma cruzi]; lysosome [Trypanosoma cruzi]
Names used: serine carboxypeptidase [Trypanosoma cruzi]; TcCBP [Trypanosoma cruzi]

Masuhara, M.; Sato, T.; Hada, N.; Hakeda, Y. Protective protein/cathepsin A down-regulates osteoclastogenesis by associating with and degrading NF-kappaB p50/p65 (2009), J. Bone Miner. Metab., 27, 46-56.
Organisms: Mus musculus
Protein: Ctsa (P16675)
Localisation: cytosol (small amount also present in cytosolic fraction of transfected HEK-293 cells); lysosome (in transfected HEK-293 cells)
Source tissue: bone marrow cell line; osteoclast (a cDNA of bone marrow-derived monocyte/macrophage osteoclast progenitors is used)
Variants: a yeast two-hybrid screening using a cDNA library of osteoclast precursors discloses PPCA as a binding partner of NF-kappaB p50/p65. Forced expression of PPCA with p50/p65 in HEK293 cells decreases both the level of p50/p65 proteins and the transcriptional activity. Overexpression of PPCA causes the disappearance of p50/p65 in both the lysosomal and cytosolic fractions. PPCA is expressed throughout osteoclastogenesis,and the expression is slightly up-regulated by nuclear factor (NF)-kappaB ligand signaling. Knockdown of PPCA in osteoclast precursors with PPCA siRNA stimulates binding of nuclear proteins to oligonucleotides containing an NF-kappaB binding motif and increases osteoclastogenesis
Cloning: expressed in HEK293 cells
Names used: PpcA; protective protein/cathepsin A

Peschke, B.; Bak, S. Controlled coupling of peptides at their C-termini (2009), Peptides, 30, 689-698.
Organisms: Saccharomyces cerevisiae
Protein: PRC1 (P00729)
Substrates and products: Glu-Asp-Glu-Phe-Phe-Leu-Ala + H2O -> Glu-Asp-Glu-Phe-Phe-Leu + Ala; N-((S)-5-amino-5-(carbamoyl)pentyl)-3-(aminooxymethyl)benzamide + H2O -> ?
Application: molecular biology (a method is described exploiting the possibility to attach different reactive handles to their C-termini using a reaction catalyzed by CPY. It is possible to attach pairs of reaction handles which can react with each other to each of the peptides to be coupled. In a second step, the two modified peptides can be linked together by a chemical reaction, such as an oxime-forming reaction or a copper(I) catalyzed (2+3)-cycloaddition reaction of an azide with an alkyne)
Names used: CPY

Yamamoto, M.; Kawanabe, M.; Hayashi, Y.; Endo, T.; Nishikawa, S. A vacuolar carboxypeptidase mutant of Arabidopsis thaliana is degraded by the ERAD pathway independently of its N-glycan (2010), Biochem. Biophys. Res. Commun., 393, 384-389.
Organisms: Arabidopsis thaliana
Localisation: vacuole
Names used: carboxypeptidase Y; CPY

Yoshida, T.; Kadota, Y.; Hitaoka, S.; Kori, E.; Horikawa, Y.; Taguchi, M.; Tsuji, D.; Hirokawa, T.; Chuman, H.; Itoh, K. Expression and molecular dynamics studies on effect of amino acid substitutions at Arg344 in human cathepsin A on the protein local conformation (2009), Biochim. Biophys. Acta, 1794, 1693-1699.
Organisms: Homo sapiens
Protein: CTSA (P10619)
Substrates and products: benzyloxycarbonyl-L-Phe-L-Leu + H2O -> benzyloxycarbonyl-L-Phe + L-Leu
Source tissue: fibroblast; fibroblast cell line (from a galactosialidosis patient transformed with simian virus-40-adenovirus recombinant)
Variants: R344A (the mutant shows about wild type cathepsin A activity); R344D (inactive mutant, the 54 kDa precursor/zymogen with the R344D substitution is not processed to the 32/20 kDa mature form with CathA activity); R344E (the mutant shows reduced cathepsin A activity compared to the wild type); R344G (the mutant shows reduced cathepsin A activity compared to the wild type); R344I (the mutant shows reduced cathepsin A activity compared to the wild type); R344K (the mutant shows reduced cathepsin A activity compared to the wild type); R344M (the mutant shows reduced cathepsin A activity compared to the wild type); R344N (the mutant shows reduced cathepsin A activity compared to the wild type); R344P (the mutant shows reduced cathepsin A activity compared to the wild type); R344Q (the mutant shows reduced cathepsin A activity compared to the wild type); R344S (the mutant shows about wild type cathepsin A activity); R344V (the mutant shows reduced cathepsin A activity compared to the wild type)
Molecular weight: 32000 Da (mature enzyme, SDS-PAGE); 54000 Da (proenzyme, SDS-PAGE)
Cloning: expressed in T-1 cells
Names used: carboxypeptidase Y; CathA; cathepsin A; CPY; EC 3.4.16.1 (formerly); lysosomal protective protein

Maeda, H.; Nagayama, M.; Kuroda, K.; Ueda, M. Purification of inactive precursor of carboxypeptidase Y using selective cleavage method coupled with molecular display (2009), Biosci. Biotechnol. Biochem., 73, 753-755.
Organisms: Saccharomyces cerevisiae
Substrates and products: succinyl-L-Ile-L-Ile-L-Trp-7-amido-4-methylcoumarin + H2O -> succinyl-L-Ile-L-Ile-L-Trp + 7-amino-4-methylcoumarin
Activators (+): proteinase K (converts the proenzyme to the mature, active enzyme)
Localisation: cell surface
Molecular weight: 70000 Da (proenzyme, SDS-PAGE)
Cloning: expressed in Saccharomyces cerevisiae strain BJ2168
Purification: anti-FLAG affinity column chromatography
Names used: carboxypeptidase Y; CPY

Reich, M.; Spindler, K.D.; Burret, M.; Kalbacher, H.; Boehm, B.O.; Burster, T. Cathepsin A is expressed in primary human antigen-presenting cells (2010), Immunol. Lett., 128, 143-147.
Organisms: Homo sapiens
Substrates and products: FVNQHLCGSHLV + H2O -> FVNQHLCGSH + L-Leu-L-Val + L-Val; FVNQHLCGSHLVEAL + H2O -> FVNQHLCGSHLVE + L-Ala-L-Leu + L-Leu; does not cleave the MBPMu4 peptide VVHPFPPIVTPPPP
Inhibitors (-): lactacystin (CatA is inhibited by 0.03 mM lactacystin)
Function: physiological function (cathepsin A is involved in the C-terminal fine-tuning of antigenic T cell epitopes in human antigen-presenting cells)
Localisation: lysosome
Source tissue: B-lymphoblastoid cell; B-lymphocyte; culture condition:antigen-presenting cell; myeloid dendritic cell; plasmacytoid dendritic cell
Molecular weight: 32000 Da (mature form, SDS-PAGE); 50000 Da (proform, SDS-PAGE)
Names used: CatA; cathepsin A

Bonten, E.J.; Campos, Y.; Zaitsev, V.; Nourse, A.; Waddell, B.; Lewis, W.; Taylor, G.; dAzzo, A. Heterodimerization of the sialidase NEU1 with the chaperone protective protein/cathepsin A prevents its premature oligomerization (2009), J. Biol. Chem., 284, 28430-28441.
Organisms: Homo sapiens
Protein: CTSA (P10619)
Substrates and products: lysosomal neuraminidase-1 + H2O -> ? (lysosomal neuraminidase-1 gains full catalytic activity in the lysosome through its binding to PPCA)
Source tissue: fibroblast
Variants: A251E (the mutant shows increased activity compared to the wild type cathepsin A); K355Q (the mutant shows increased activity compared to the wild type cathepsin A); L354D (the mutant shows decreased activity compared to the wild type cathepsin A); P451A (the mutant shows increased activity compared to the wild type cathepsin A); R20A (the mutant shows decreased activity compared to the wild type cathepsin A); W382A (the mutant shows decreased activity compared to the wild type cathepsin A)
Molecular weight: 32000 Da (mature enzyme, SDS-PAGE)
Cloning: expressed in insect cells
Names used: PpcA; protective protein/cathepsin A

Codlin, S.; Mole, S.E. S. pombe btn1, the orthologue of the Batten disease gene CLN3, is required for vacuole protein sorting of Cpy1p and Golgi exit of Vps10p (2009), J. Cell Sci., 122, 1163-1173.
Organisms: Schizosaccharomyces pombe
Function: physiological function (Btn1p is required for vacuole protein sorting of Cpy1p)
Localisation: vacuole
Names used: carboxypeptidase Y; Cpy1p

Kollmann, K.; Damme, M.; Deuschl, F.; Kahle, J.; DHooge, R.; Luellmann-Rauch, R.; Luebke, T. Molecular characterization and gene disruption of mouse lysosomal putative serine carboxypeptidase 1 (2009), FEBS J., 276, 1356-1369.
Organisms: Mus musculus
Protein: Scpep1 (Q920A5)
Substrates and products: no proteolytic activity or increased serine carboxypeptidase activity towards artificial serine carboxypeptidase substrates of the purified recombinant 55 kDa precursor and the homogenates of Scpep1-overexpressing cells is detected
Function: physiological function (Scpep1-deficient mice are viable and fertile, and do not exhibit either lysosomal storage or reduced lysosomal serine carboxypeptidase activity)
Localisation: lysosome
Source tissue: kidney; liver
Subunits: consisting of a 35 kDa N-terminal fragment and a 18 kDa C-terminal fragment, the two-chain form of Scpep1 does not form disulfide bridges
Molecular weight: 55000 Da (SDS-PAGE)
Cloning: expressed in HT-1080 cells
Names used: Scpep1 (formerly retinoid-inducible serine carboxypeptidase); serine carboxypeptidase 1

Schreuder, H.A.; Liesum, A.; Kroll, K.; Boehnisch, B.; Buning, C.; Ruf, S.; Sadowski, T. Crystal structure of cathepsin A, a novel target for the treatment of cardiovascular diseases (2014), Biochem. Biophys. Res. Commun., 445, 451-456.
Organisms: Homo sapiens
Protein: CTSA (P10619)
Crystal structure: crystal structures show that the structure of mature Cathepsin A is identical to the structure of the precursor and that activation depends solely on the removal/disorder transition of the activation domain. The active catalytic domain is held together by a strategically located disulfide bridge, linking the loose ends that are formed after removal/disorder transition of the activation domain
Cloning: expressed in Escherichia coli as a His-tagged fusion protein
Purification: purified by metal-chelate and gel-filtration chromatography
Names used: cathepsin A

Hosomi, A.; Suzuki, T. Cytoplasmic peptide:N-glycanase cleaves N-glycans on a carboxypeptidase y mutant during ERAD in Saccharomyces cerevisiae (2015), Biochim. Biophys. Acta, 1850, 612-619.
Organisms: Saccharomyces cerevisiae
Names used: carboxypeptidase Y; CPY

Shin, S.Y.; Bae, Y.H.; Kim, S.K.; Seong, Y.J.; Choi, S.H.; Kim, K.H.; Park, Y.C.; Seo, J.H. Effects of signal sequences and folding accessory proteins on extracellular expression of carboxypeptidase Y in recombinant Saccharomyces cerevisiae (2014), Bioprocess Biosyst. Eng., 37, 1065-1071.
Organisms: Saccharomyces cerevisiae
Activators (+): Kar2p, Pdi1p, Ero1p (co-expression of Kar2p, Pdi1p and Ero1p give a synergistic effect on CPY expression, of which activity is 1.7times higher than that of the control strain); Karp2 (a single co-expression of Kar2p leads to a 28% enhancement in extracellular CPY activity, relative to the control strain)
Variants: three signal sequences of Saccharomyces cerevisiae mating factor a (MFalpha) and invertase (SUC2), and Kluyveromyces marxianus inulinase (INU1) are combined with proCPY to increase a transporting efficiency from the endoplasmic reticulum in Saccharomyces cerevisiae. The MFalpha signal sequence gives the best specific activity of extracellular CPY
Cloning: three signal sequences of Saccharomyces cerevisiae mating factor a (MFalpha) and invertase (SUC2), and Kluyveromyces marxianus inulinase (INU1) are combined with proCPY to increase a transporting efficiency from the endoplasmic reticulum in Saccharomyces cerevisiae. The MFalpha signal sequence gives the best specific activity of extracellular CPY
Names used: carboxypeptidase Y; proCPY

Kolli, N.; Garman, S.C. Proteolytic activation of human cathepsin A (2014), J. Biol. Chem., 289, 11592-11600.
Organisms: Homo sapiens
Protein: CTSA (P10619)
Substrates and products: CBZ-Phe-Leu + H2O -> N-benzyloxycarbonyl-L-Phe + L-leucine
KM: 0.04 mM for CBZ-Phe-Leu (recombinant protein, pH 4.5, 27°C)
kcat: 12.1 s-1 for CBZ-Phe-Leu (recombinant protein, pH 4.5, 27°C)
Specific activity: enzymatic activity increases with maturation of cathepsin A to the 51.1 kDa form
Post-translational modification: proteolytic modification (the activation of precursor cathepsin A is achieved by proteolytic removal of a larger 3.3-kDa peptide that includes the blocking peptide, bypassing the requirement for conformational changes)
Variants: R262A/R292A (double mutant also undergoes processing to form large and small subunits, suggesting alternative avenues for the maturation of cathepsin A); S150A/R284A/R298A (triple mutant S150A/R284A/R298A also undergoes cleavage into large and small subunits, comparable with the wildtype cathepsin A, suggesting that these sites are not mandatory for the activation of cathepsin A)
Molecular weight: 51100 Da (MALDI-TOF, mature protein. Enzymatic activity increases with maturation of Cathepsin A to the 51.1 kDa form); 54400 Da (MALDI-TOF, zymogen protein)
pH optimum: 4.5 (assay at)
Temperature optimum: 27 °C (assay at)
Crystal structure: crystal structure of mature cathepsin A is determined to 2.8 A resolution
Cloning: expressed as a flagged tagged fusion protein in Tn5 insect cells
Purification: using affinity and ion-exchange chromatography
Names used: CatA; cathepsin A; CTSA; HPP; PpcA

Wang, J.; Fang, D.A.; Wang, Y.; Wang, Y.L.; Cheng, L.; He, L.; Wang, Q. Cathepsin A protein from the accessory sex gland of the Chinese mitten crab (Eriocheir sinensis) plays a key role in spermatophore digestion (2013), J. Insect Physiol., 59, 953-960.
Organisms: Eriocheir sinensis
Inhibitors (-): CathA inhibitor affects spermatophore wall digestion
Specific activity: enzymatic activity is significantly higher in the mating period of Eriocheir sinensis parallel to the latest developmental stage of the gland
Function: physiological function (cathepsin A (cathA) is involved in spermatophore wall rupture)
Names used: CathA; cathepsin A

Ruf, S.; Buning, C.; Schreuder, H.; Horstick, G.; Linz, W.; Olpp, T.; Pernerstorfer, J.; Hiss, K.; Kroll, K.; Kannt, A.; Kohlmann, M.; Linz, D.; Huebschle, T.; Ruetten, H.; Wirth, K.; Schmidt, T.; Sadowski, T. Novel beta-amino acid derivatives as inhibitors of cathepsin A (2012), J. Med. Chem., 55, 7636-7649.
Organisms: Homo sapiens
Inhibitors (-): (3R)-3-([(5-hydroxy-1-phenyl-1H-pyrazol-3-yl)carbonyl]amino)-3-(2-methylphenyl)propanoic acid; (3S)-3-(([1-(2-chlorophenyl)-5-hydroxy-1H-pyrazol-3-yl]carbonyl)amino)-3-(2-methylphenyl)propanoic acid; (3S)-3-(([1-(2-fluorophenyl)-5-hydroxy-1H-pyrazol-3-yl]carbonyl)amino)-3-(2-methoxyphenyl)propanoic acid; (3S)-3-(([1-(2-fluorophenyl)-5-hydroxy-1H-pyrazol-3-yl]carbonyl)amino)-3-(2-methylphenyl)propanoic acid; (3S)-3-(([1-(2-fluorophenyl)-5-hydroxy-1H-pyrazol-3-yl]carbonyl)amino)-3-(3-methylphenyl)propanoic acid; (3S)-3-(([1-(2-fluorophenyl)-5-hydroxy-1H-pyrazol-3-yl]carbonyl)amino)-3-(4-methylphenyl)propanoic acid; (3S)-3-(([1-(2-fluorophenyl)-5-hydroxy-1H-pyrazol-3-yl]carbonyl)amino)-3-[2-(trifluoromethyl)phenyl]propanoic acid; (3S)-3-(([1-(3-chlorophenyl)-5-hydroxy-1H-pyrazol-3-yl]carbonyl)amino)-3-(2-methylphenyl)propanoic acid; (3S)-3-(([1-(3-fluorophenyl)-5-hydroxy-1H-pyrazol-3-yl]carbonyl)amino)-3-(2-methylphenyl)propanoic acid; (3S)-3-(([1-(4-fluorophenyl)-5-hydroxy-1H-pyrazol-3-yl]carbonyl)amino)-3-(2-methylphenyl)propanoic acid; (3S)-3-(([4-chloro-1-(2-fluorophenyl)-5-methoxy-1H-pyrazol-3-yl]carbonyl)amino)-3-(2-methylphenyl)propanoic acid; (3S)-3-(([4-fluoro-1-(2-fluorophenyl)-5-methoxy-1H-pyrazol-3-yl]carbonyl)amino)-3-(2-methylphenyl)propanoic acid; (3S)-3-(2,4-dichlorophenyl)-3-([[5-(3,3-dimethyl-2-oxobutoxy)-1-(2-fluorophenyl)-1H-pyrazol-3-yl]carbonyl]amino)propanoic acid; (3S)-3-(2,4-dichlorophenyl)-3-[([1-(2-fluorophenyl)-5-[(2R)-2-hydroxy-3,3-dimethylbutoxy]-1H-pyrazol-3-yl]carbonyl)amino]propanoic acid; (3S)-3-(2,4-dichlorophenyl)-3-[([1-(2-fluorophenyl)-5-[(2S)-2-hydroxy-3,3-dimethylbutoxy]-1H-pyrazol-3-yl]carbonyl)amino]propanoic acid; (3S)-3-([(4-hydroxy-1-phenyl-1H-pyrazol-3-yl)carbonyl]amino)-3-(2-methylphenyl)propanoic acid; (3S)-3-([(4-methoxy-1-phenyl-1H-pyrazol-3-yl)carbonyl]amino)-3-(2-methylphenyl)propanoic acid; (3S)-3-([(5-hydroxy-1-phenyl-1H-pyrazol-3-yl)carbonyl]amino)-3-(2-methylphenyl)propanoic acid; (3S)-3-([[5-(3,3-dimethyl-2-oxobutoxy)-1-(2-fluorophenyl)-1H-pyrazol-3-yl]carbonyl]amino)-3-(2-methylphenyl)propanoic acid; (3S)-3-([[5-(cyclopropylmethoxy)-1-(2-fluorophenyl)-1H-pyrazol-3-yl]carbonyl]amino)-3-(2-methylphenyl)propanoic acid; (3S)-3-([[5-ethoxy-1-(2-fluorophenyl)-1H-pyrazol-3-yl]carbonyl]amino)-3-(2-methylphenyl)propanoic acid; (3S)-3-[([1-(2-fluorophenyl)-5-[(2S)-2-hydroxy-3,3-dimethylbutoxy]-1H-pyrazol-3-yl]carbonyl)amino]-3-(2-methylphenyl)propanoic acid; 3-(([1-(2,5-dimethylphenyl)-5-hydroxy-1H-pyrazol-3-yl]carbonyl)amino)-3-(4-fluorophenyl)propanoic acid; 3-(([1-(2-fluorophenyl)-5-hydroxy-1H-pyrazol-3-yl]carbonyl)amino)-3-phenylpropanoic acid; 3-(([1-(2-fluorophenyl)-5-methoxy-1H-pyrazol-3-yl]carbonyl)amino)-3-(2-methylphenyl)propanoic acid; 3-(([1-(4-chlorophenyl)-5-hydroxy-1H-pyrazol-3-yl]carbonyl)amino)-3-(2,5-dichlorophenyl)propanoic acid; 3-(2,3-dichlorophenyl)-3-(([1-(2,4-difluorophenyl)-5-hydroxy-1H-pyrazol-3-yl]carbonyl)amino)propanoic acid; 3-(2,3-dichlorophenyl)-3-([(5-hydroxy-1-phenyl-1H-pyrazol-3-yl)carbonyl]amino)propanoic acid; 3-(4'-fluorobiphenyl-4-yl)-3-([[1-(2-fluorophenyl)-5-hydroxy-1H-pyrazol-3-yl]carbonyl]amino)propanoic acid; 3-(5-fluoro-2-methylphenyl)-3-(([1-(2-fluorophenyl)-5-hydroxy-1H-pyrazol-3-yl]carbonyl)amino)propanoic acid; 3-(biphenyl-4-yl)-3-([[1-(2,5-dimethylphenyl)-5-hydroxy-1H-pyrazol-3-yl]carbonyl]amino)propanoic acid; 3-[[(5-hydroxy-1-phenyl-1H-pyrazol-3-yl)carbonyl]amino]-3-(4-phenoxyphenyl)propanoic acid
IC50: 0.000003 mM for (3S)-3-([[5-(3,3-dimethyl-2-oxobutoxy)-1-(2-fluorophenyl)-1H-pyrazol-3-yl]carbonyl]amino)-3-(2-methylphenyl)propanoic acid (pH 6, 37°C); 0.000005 mM for (3S)-3-(2,4-dichlorophenyl)-3-[([1-(2-fluorophenyl)-5-[(2R)-2-hydroxy-3,3-dimethylbutoxy]-1H-pyrazol-3-yl]carbonyl)amino]propanoic acid (pH 6, 37°C); 0.00001 mM for (3S)-3-[([1-(2-fluorophenyl)-5-[(2S)-2-hydroxy-3,3-dimethylbutoxy]-1H-pyrazol-3-yl]carbonyl)amino]-3-(2-methylphenyl)propanoic acid (pH 6, 37°C); 0.000015 mM for (3S)-3-([[5-ethoxy-1-(2-fluorophenyl)-1H-pyrazol-3-yl]carbonyl]amino)-3-(2-methylphenyl)propanoic acid (pH 6, 37°C); 0.000015 mM for (3S)-3-([[5-(cyclopropylmethoxy)-1-(2-fluorophenyl)-1H-pyrazol-3-yl]carbonyl]amino)-3-(2-methylphenyl)propanoic acid (pH 6, 37°C); 0.000025 mM for 3-(4'-fluorobiphenyl-4-yl)-3-([[1-(2-fluorophenyl)-5-hydroxy-1H-pyrazol-3-yl]carbonyl]amino)propanoic acid (pH 6, 37°C); 0.000026 mM for 3-(([1-(2-fluorophenyl)-5-methoxy-1H-pyrazol-3-yl]carbonyl)amino)-3-(2-methylphenyl)propanoic acid (pH 6, 37°C); 0.00003 mM for (3S)-3-(([4-fluoro-1-(2-fluorophenyl)-5-methoxy-1H-pyrazol-3-yl]carbonyl)amino)-3-(2-methylphenyl)propanoic acid (pH 6, 37°C); 0.000038 mM for (3S)-3-(([1-(2-fluorophenyl)-5-hydroxy-1H-pyrazol-3-yl]carbonyl)amino)-3-(2-methylphenyl)propanoic acid (pH 6, 37°C); 0.00005 mM for (3S)-3-(2,4-dichlorophenyl)-3-[([1-(2-fluorophenyl)-5-[(2R)-2-hydroxy-3,3-dimethylbutoxy]-1H-pyrazol-3-yl]carbonyl)amino]propanoic acid (pH 6, 37°C); 0.000057 mM for (3S)-3-(([1-(2-chlorophenyl)-5-hydroxy-1H-pyrazol-3-yl]carbonyl)amino)-3-(2-methylphenyl)propanoic acid (pH 6, 37°C); 0.000059 mM for (3S)-3-(([1-(3-fluorophenyl)-5-hydroxy-1H-pyrazol-3-yl]carbonyl)amino)-3-(2-methylphenyl)propanoic acid (pH 6, 37°C); 0.00006 mM for (3S)-3-(2,4-dichlorophenyl)-3-([[5-(3,3-dimethyl-2-oxobutoxy)-1-(2-fluorophenyl)-1H-pyrazol-3-yl]carbonyl]amino)propanoic acid (pH 6, 37°C); 0.00007 mM for (3S)-3-(2,4-dichlorophenyl)-3-[([1-(2-fluorophenyl)-5-[(2S)-2-hydroxy-3,3-dimethylbutoxy]-1H-pyrazol-3-yl]carbonyl)amino]propanoic acid (pH 6, 37°C); 0.00007 mM for (3S)-3-([(5-hydroxy-1-phenyl-1H-pyrazol-3-yl)carbonyl]amino)-3-(2-methylphenyl)propanoic acid (pH 6, 37°C); 0.000076 mM for 3-(5-fluoro-2-methylphenyl)-3-(([1-(2-fluorophenyl)-5-hydroxy-1H-pyrazol-3-yl]carbonyl)amino)propanoic acid (pH 6, 37°C); 0.000087 mM for (3S)-3-(([1-(4-fluorophenyl)-5-hydroxy-1H-pyrazol-3-yl]carbonyl)amino)-3-(2-methylphenyl)propanoic acid (pH 6, 37°C); 0.0001 mM for (3S)-3-([(4-methoxy-1-phenyl-1H-pyrazol-3-yl)carbonyl]amino)-3-(2-methylphenyl)propanoic acid (pH 6, 37°C); 0.0001 mM for 3-(2,3-dichlorophenyl)-3-([(5-hydroxy-1-phenyl-1H-pyrazol-3-yl)carbonyl]amino)propanoic acid (pH 6, 37°C); 0.0001 mM for (3S)-3-(([1-(3-chlorophenyl)-5-hydroxy-1H-pyrazol-3-yl]carbonyl)amino)-3-(2-methylphenyl)propanoic acid (pH 6, 37°C); 0.00011 mM for (3S)-3-(([4-chloro-1-(2-fluorophenyl)-5-methoxy-1H-pyrazol-3-yl]carbonyl)amino)-3-(2-methylphenyl)propanoic acid (pH 6, 37°C); 0.00011 mM for (3S)-3-([(4-hydroxy-1-phenyl-1H-pyrazol-3-yl)carbonyl]amino)-3-(2-methylphenyl)propanoic acid (pH 6, 37°C); 0.00012 mM for 3-(2,3-dichlorophenyl)-3-(([1-(2,4-difluorophenyl)-5-hydroxy-1H-pyrazol-3-yl]carbonyl)amino)propanoic acid (pH 6, 37°C); 0.0002 mM for 3-[[(5-hydroxy-1-phenyl-1H-pyrazol-3-yl)carbonyl]amino]-3-(4-phenoxyphenyl)propanoic acid (pH 6, 37°C); 0.000226 mM for 3-(([1-(2-fluorophenyl)-5-hydroxy-1H-pyrazol-3-yl]carbonyl)amino)-3-phenylpropanoic acid (pH 6, 37°C); 0.000252 mM for (3S)-3-(([1-(2-fluorophenyl)-5-hydroxy-1H-pyrazol-3-yl]carbonyl)amino)-3-(3-methylphenyl)propanoic acid (pH 6, 37°C); 0.000274 mM for (3S)-3-(([1-(2-fluorophenyl)-5-hydroxy-1H-pyrazol-3-yl]carbonyl)amino)-3-(4-methylphenyl)propanoic acid (pH 6, 37°C); 0.000357 mM for (3S)-3-(([1-(2-fluorophenyl)-5-hydroxy-1H-pyrazol-3-yl]carbonyl)amino)-3-(2-methoxyphenyl)propanoic acid (pH 6, 37°C); 0.000375 mM for (3S)-3-(([1-(2-fluorophenyl)-5-hydroxy-1H-pyrazol-3-yl]carbonyl)amino)-3-[2-(trifluoromethyl)phenyl]propanoic acid (pH 6, 37°C)
IC50: 0.000803 mM for 3-(biphenyl-4-yl)-3-([[1-(2,5-dimethylphenyl)-5-hydroxy-1H-pyrazol-3-yl]carbonyl]amino)propanoic acid (pH 6, 37°C); 0.00538 mM for 3-(([1-(2,5-dimethylphenyl)-5-hydroxy-1H-pyrazol-3-yl]carbonyl)amino)-3-(4-fluorophenyl)propanoic acid (pH 6, 37°C); 0.0078 mM for (3R)-3-([(5-hydroxy-1-phenyl-1H-pyrazol-3-yl)carbonyl]amino)-3-(2-methylphenyl)propanoic acid (pH 6, 37°C); 0.03 mM for 3-(([1-(4-chlorophenyl)-5-hydroxy-1H-pyrazol-3-yl]carbonyl)amino)-3-(2,5-dichlorophenyl)propanoic acid (pH 6, 37°C)
pH optimum: 5.5 (assay at)
Temperature optimum: 20 °C (assay at)
Names used: CatA

Pan, X.; Grigoryeva, L.; Seyrantepe, V.; Peng, J.; Kollmann, K.; Tremblay, J.; Lavoie, J.; Hinek, A.; Lübke, T.; Pshezhetsky, A. Serine carboxypeptidase SCPEP1 and cathepsin A play complementary roles in regulation of vasoconstriction via inactivation of Endothelin-1 (2014), PLoS Genet., 10, e1004146.
Organisms: Mus musculus
Natural substrates and products: Scpep1 has carboxypeptidase activity against endothelin ET-1
Function: malfunction (mice with a double CathA/Scpep1 deficiency (DD mice) demonstrate hypertension, increased ET-1-induced vasoconstriction and prolonged half-life of circulating ET-1 as compared to both wild-type animals and those with single CathA or Scpep1 deficiencies); physiological function (SCEP1 complements CathA action towards endothelin ET-1); physiological function (Scpep1 and CathA together participate in the control of endothelin ET-1 regulation of vascular tone and hemodynamics)
Names used: Scpep1; serine carboxypeptidase

Dridi, F.; Marrakchi, M.; Gargouri, M.; Saulnier, J.; Jaffrezic-Renault, N.; Lagarde, F. Comparison of carboxypeptidase y and thermolysin for ochratoxin A electrochemical biosensing (2015), Anal. Methods, 7, 8954-8960 .
Organisms: Saccharomyces cerevisiae
Source tissue: commercial preparation
Application: analysis (application of CPY as sensing element in a biosensor for the direct detection of ochratoxin A and comparison with thermolysin. Thermolysin and CPY both exhibit an optimal activity under the conditions 35 min cross-linking time, working pH of 7 and temperature of 25°C and exhibit comparable analytical performances in the biosensor. Ochratoxin A concentrations can be determined without pretreatment of the sample and no matrix effect is observed)

Hosomi, A.; Suzuki, T. Cytoplasmic peptide N-glycanase cleaves N-glycans on a carboxypeptidase Y mutant during ERAD in Saccharomyces cerevisiae (2015), Biochim. Biophys. Acta, 1850, 612-619 .
Organisms: Saccharomyces cerevisiae
Function: physiological function (PNGase releases N-glycans from the mutant during the endoplasmic reticulum-associated degradation process in vivo. A major endoproteolytic reaction on the mutant appears to occur between amino acid 400 and 404)
Variants: G255R (PNGase releases N-glycans from the mutant during the endoplasmic reticulum-associated degradation process in vivo. A major endoproteolytic reaction on the mutant appears to occur between amino acid 400 and 404)

Yu, X.; Zhai, C.; Zhong, X.; Tang, W.; Wang, X.; Yang, H.; Chen, W.; Ma, L. High-level expression and characterization of carboxypeptidase Y from Saccharomyces cerevisiae in Pichia pastoris GS115 (2015), Biotechnol. Lett., 37, 161-167 .
Organisms: Saccharomyces cerevisiae
Protein: PRC1 (P00729)
Substrates and products: benzyloxycarbonyl-L-phenylalanyl-L-leucine + H2O -> benzyloxycarbonyl-Phe + Leu
Specific activity: 305 µmol/min/mg (recombinant enzyme, pH 6.0, 30°C)
pH optimum: 6 (recombinant enzyme)
Temperature optimum: 30 °C (recombinant enzyme)
Cloning: expression in Pichia pastoris
Purification: recombinant protein
Application: synthesis (synthesis of CPY in Pichia pastoris as procarboxypeptidase Y with a yield of about 605 mg/l in shake-flasks after 168 h induction with 1 % (v/v) methanol. This precursor is cleaved by endogenous proteinases of Pichia pastoris and released into the fermentation broth as active carboxypeptidase Y within 2 weeks at 10°C. The recombinant enzyme is optimally active at 30°C and pH 6.0, with an optimal activity of about 305 U/mg)
Names used: CPY; PRC1

Fu, Q.; Yang, N.; Gao, C.; Tian, M.; Zhou, S.; Mu, X.; Sun, F.; Li, C. Characterization, expression signatures and microbial binding analysis of cathepsin A in turbot, Scophthalmus maximus L.(SmCTSA) (2018), Fish Shellfish Immunol., 81, 21-28 .
Organisms: Scophthalmus maximus
Protein: CTSA (A0A1X9T5Z1)
Function: physiological function (CtsA has potentially important roles in innate immune responses of turbot. Recombinant CTSA binds lipopolysaccharide with high affinity, and lipoteichoic acid and peptidoglycan with relatively low affinity)
Source tissue: blood (low expression level); head kidney (and intestine, high expression level); intestine (and head kidney, high expression level); ubiquitously expressed in all examined healthy tissues, high expression levels in head kidney and intestine, lowest expression level in blood
Names used: CTSA

Gnanesh Kumar, B.S.; Surolia, A. N-Glycosylation analysis of yeast carboxypeptidase Y reveals the ultimate removal of phosphate from glycans at Asn368 (2017), Int. J. Biol. Macromol., 98, 582-585 .
Organisms: Saccharomyces cerevisiae
Post-translational modification: glycoprotein (CPY shows microheterogeneity in N-glycans such as Man11-15GlcNAc2 at Asn13, Man8-12GlcNAc2 at Asn87, Man9-14GlcNAc2 at Asn168 and phosphorylated Man12-17GlcNAc2 as well as Man11-16GlcNAc2 at Asn368. In vacuoles the steady release of mannose/phosphomannose residues from glycans may occur initially at Asn13 or Asn168 followed by at Asn368)